DAPK3 (death associated protein kinase 3)
Homo sapiens, iPTMnet

Substrates (phosphorylation sites) (8):
- DAPK3 (death associated protein kinase 3): S311 (neXtProt); S50 (neXtProt); T180 (neXtProt); T225 (neXtProt); T265 (neXtProt); T299 (neXtProt); T306 (neXtProt); S311 (SIGNOR); T180 (SIGNOR); T225 (SIGNOR); T265 (SIGNOR); T299 (SIGNOR); T306 (SIGNOR); S311 (UniProt); S50 (UniProt); T265 (UniProt); T299 (UniProt); T306 (UniProt); PMID 15611134, 18239682, 15367680
- MDM2 (MDM2 proto-oncogene): S166 (neXtProt); S166 (SIGNOR); PMID 15001356
- CDKN1A (cyclin dependent kinase inhibitor 1A): T145 (HPRD); T145 (neXtProt); PMID 15001356
- MYL12B (myosin light chain 12B): S20 (neXtProt); T19 (neXtProt); S20 (SIGNOR); T19 (SIGNOR); PMID 10356987, 1178183, 12429016
- MYL9 (myosin light chain 9): S20 (SIGNOR); T19 (SIGNOR); PMID 19851336
- STAT3 (signal transducer and activator of transcription 3): S727 (neXtProt); PMID 16219639
- TP53 (tumor protein p53): S20 (SIGNOR); PMID 17339337
- RPL13A (ribosomal protein L13a): S77 (SIGNOR); PMID 18995835
